Possible Homo sapiens genes, matched automatically to the figure's text: EPS8, TLR4, CKS2, TTK, CDC20, BUB1, PRC1, BUB1B, RNF43, SMAD4, TP53, KRAS, ROBO2, CHST4, IL6, MTA1

Caption: This proposal integrates salient information from the present study (*) and considers published literature. Metastasis-associated protein 1-mediated fibrosis and transformation of cell cycle progress are linked to: transforming growth factor-beta (TGF-beta) and epidermal growth factor receptor (EGFR)-mediated cell proliferation, associated with an upregulation in Toll-like receptor 4 (TLR4), TGF-beta-stimulated clone 22 homologue (TSC22D1) and EGFR pathway substrate 8 (EPS8); cell cycle activation and cytokinesis associated with an upregulation in dual specificity protein kinase TTK (TTK), serine/threonine kinase 6 (STK6), CDC28 protein kinase regulatory subunit 2 (CKS2), budding uninhibited by benzimidazoles 1 mitotic checkpoint serine/threonine kinase (BUB1 and BUB1B), cell division cycle 20 (CDC20), protein regulator of cytokinesis 1 (PRC1), kinesin family member 2C (KIF2C); and endogenous/exogenous xenobiotic metabolism associated with an upregulation in UDP glucuronosyltransferase 1 family, polypeptide A10 (UGT1A10); UGT 2 family B11 (UGT2B11), carbohydrate sulphotransferase 4 (CHST4) and sulphotransferase family, cytosolic, 1C, member 1 (SULT1C1). Chronic opisthorchiasis is linked to genetic alterations in tumour protein 53 (TP53: 44.4% cases), mothers against decapentaplegic homologue 4 (SMAD4; 16.7%), Kirsten rat sarcoma viral oncogene (KRAS; 16.7%), histone-lysine N-methyltransferase (MLL3; 14.8%), roundabout homologue 2 (ROBO2; 9.3%), guanine nucleotide-binding protein (GNAS; 9.3%) and ring finger protein 43 (RFN43; 9.3%).
Paper: The Opisthorchis viverrini genome provides insights into life in the bile duct. Neil D. Young, et al. Nat Commun. 2014 Jul 9;5:4378. PMC4104445, F1
Pathway figure: Life in the bile duct
